Pathway: L-arginine biosynthesis
Organism: Streptococcus pyogenes serotype M5 (strain Manfredo)

Class: Amino-acid biosynthesis

Sub-pathway: carbamoyl phosphate from bicarbonate
Step 1 of 1: Carbamoyl phosphate synthase large chain, gene carB (SpyM51164), UniProt A2RF60, EC 6.3.4.16, 6.3.5.5
  hydrogencarbonate + L-glutamine + 2 ATP + H2O = carbamoyl phosphate + L-glutamate + 2 ADP + phosphate + 2 H(+) [RHEA:18633]
  hydrogencarbonate + NH4(+) + 2 ATP = carbamoyl phosphate + 2 ADP + phosphate + 2 H(+) [RHEA:18029]
  Cofactors: Mg(2+), Mn(2+)
  Evidence for the pathway: by sequence model
